Diagram depicting the role of GPX7 in regulating inflammation in esophageal epithelial cells
Loss of glutathione peroxidase 7 promotes TNF-α-induced NF-κB activation in Barrett’s carcinogenesis. Dun-Fa Peng, et al. Carcinogenesis. 2014 Jul;35(7):1620-1628. PMC4076814, F6

A diagram depicting the role of GPX7 in regulating inflammation in esophageal epithelial cells. The TNF-α-induced activation of NF-κB leads to upregulation of several cytokines and chemokines that mediate the inflammatory phenotype. In cells expressing GPX7 (left panel), the activation of NF-κB is suppressed through degradation of TNFR1 and TRAF2. In the event of GPX7 gene silencing (via DNA hypermethylation), the NF-κB pathway activation is enhanced, due to loss of the GPX7 inhibitory functions and the positive feedback of TNF-α, leading to persistent proinflammatory signaling that is associated with Barrett’s carcinogenesis (right panel).

Candidate Homo sapiens genes, from OCR of the figure and alias matching: GPX7, TRAF2, TRADD, CXCL1
